hp26695 (BioModels MODEL2404260001): Phenylalanine, tyrosine and tryptophan biosynthesis
Organism: an unnamed organism
17 reactions and 17 genes.
The model assigns no subsystems; reactions are grouped by the KEGG pathway of their KEGG reaction, so a group may be only a fragment of its pathway.

1. 3-deoxy-D-arabino-heptulosonate 7-phosphate synthetase (DDPA), EC 2.5.1.54, 4.1.2.15
   D-Erythrose 4-phosphate + Phosphoenolpyruvate + H2O => 2-Dehydro-3-deoxy-D-arabino-heptonate 7-phosphate + Phosphate  (cytosol)
   Genes: HP0134

2. 3-dehydroquinate synthase (DHQS), EC 4.2.3.4
   2-Dehydro-3-deoxy-D-arabino-heptonate 7-phosphate => 3-Dehydroquinate + Phosphate  (cytosol)
   Genes: aroB [HP0283]

3. 3-dehydroquinate dehydratase, irreversible (DHQTi), EC 4.2.1.10
   3-Dehydroquinate <=> 3-Dehydroshikimate + H2O  (cytosol)
   Genes: aroQ [HP1038]

4. Shikimate dehydrogenase (SHK3Dr), EC 1.1.1.25, 1.1.1.282
   3-Dehydroshikimate + H+ + NADPH <=> NADP+ + Shikimate  (cytosol)
   Genes: aroE [HP1249]

5. Shikimate kinase (SHKK), EC 2.7.1.71
   Shikimate + ATP C10H12N5O13P3 => Shikimate 5-phosphate + ADP C10H12N5O10P2 + H+  (cytosol)
   Genes: aroK [HP0157]

6. 3-phosphoshikimate 1-carboxyvinyltransferase (PSCVT), EC 2.5.1.19
   Phosphoenolpyruvate + Shikimate 5-phosphate <=> 5-O-(1-Carboxyvinyl)-3-phosphoshikimate + Phosphate  (cytosol)
   Genes: aroA [HP0401]

7. Chorismate synthase (CHORS), EC 4.2.3.5
   5-O-(1-Carboxyvinyl)-3-phosphoshikimate => Chorismate + Phosphate  (cytosol)
   Genes: HP0663

8. Anthranilate synthase (ANS), EC 4.1.3.27
   Chorismate + L-Glutamine => Anthranilate + L-Glutamate + H+ + Pyruvate  (cytosol)
   Genes: trpE [HP1282] and trpG [HP1281]

9. Anthranilate phosphoribosyltransferase (ANPRT), EC 2.4.2.18
   Anthranilate + 5-Phospho-alpha-D-ribose 1-diphosphate => N-(5-Phospho-D-ribosyl)anthranilate + Diphosphate + H+  (cytosol)
   Genes: trpD [HP1280]

10. Phosphoribosylanthranilate isomerase (irreversible) (PRAIi), EC 5.3.1.24
   N-(5-Phospho-D-ribosyl)anthranilate => 1-(2-Carboxyphenylamino)-1-deoxy-D-ribulose 5-phosphate  (cytosol)
   Genes: trpC [HP1279]

11. Indole-3-glycerol-phosphate synthase (IGPS), EC 4.1.1.48
   1-(2-Carboxyphenylamino)-1-deoxy-D-ribulose 5-phosphate + 2 H+ => C'-(3-Indolyl)-glycerol 3-phosphate + CO2 + H2O  (cytosol)
   Genes: trpC [HP1279] or HP0276

12. Phenylalanine transaminase (PHETA1), EC 2.6.1.1, 2.6.1.5, 2.6.1.57, 2.6.1.58, 2.6.1.9
   2-Oxoglutarate + L-Phenylalanine <=> Phenylpyruvate + L-Glutamate  (cytosol)
   Genes: HP0672

13. Tyrosine transaminase (TYRTA), EC 2.6.1.1, 2.6.1.5, 2.6.1.57, 2.6.1.9
   2-Oxoglutarate + L-Tyrosine <=> 3-(4-Hydroxyphenyl)pyruvate + L-Glutamate  (cytosol)
   Genes: HP0672

14. Chorismate mutase (CHORM), EC 5.4.99.5
   Chorismate => Prephenate  (cytosol)
   Genes: HP0291

15. Prephenate dehydrogenase (PPND), EC 1.3.1.12
   NAD+ + Prephenate => 3-(4-Hydroxyphenyl)pyruvate + CO2 + NADH  (cytosol)
   Genes: HP1380

16. Quinate dehydrogenase (QUINDH), EC 1.1.1.24, 1.1.1.282
   NAD+ + Quinate <=> 3-Dehydroquinate + 2 H+ + NADH  (cytosol)

17. Tryptophan synthase (indole) (TRPS2), EC 4.2.1.122, 4.2.1.20
   Indole + L-Serine => H2O + L-Tryptophan  (cytosol)
   Genes: trpB [HP1278] and trpA [HP1277]